Target: C1orf216
Organism: Homo sapiens
Identifier: Q8TAB5
Protein name: UPF0500 protein C1orf216

Regulation collected from pathway and interaction resources:
- Binding partners, no direction known: CCDC197 [HuRI, IntAct; PMID 25416956, 32296183]; CDR2 [HuRI, IntAct; PMID 25416956, 32296183]; KRT15 [HPRD, IntAct; PMID 16189514, 25416956]; KRT31 [HuRI, IntAct; PMID 25416956, 32296183]; KRT38 [HuRI, IntAct; PMID 25416956, 32296183]; MTUS2 [HPRD, HuRI, IntAct; PMID 16189514, 25416956]; MYRIP [HuRI, IntAct; PMID 25416956, 32296183]; NUP62 [HuRI, IntAct; PMID 25416956, 32296183]; ODAD1 [HuRI, IntAct; PMID 25416956, 32296183]; PSMC6 [HPRD, HuRI, IntAct; PMID 16189514, 32296183]; RALBP1 [HuRI, IntAct; PMID 25416956, 32296183]; TPM3 [HuRI, IntAct; PMID 21516116, 32296183]; TRAF1 [HuRI, IntAct; PMID 25416956, 32296183]; USHBP1 [HPRD, HuRI, IntAct; PMID 16189514, 25416956, 32296183]

Intercellular roles and location: intracellular